Organism: Homo sapiens

Regulation collected from pathway and interaction resources:
1. HDC (Histidine decarboxylase) activates [this gene product] [CellTalkDB, Fantom5, HPMR, Wang, iTALK; PMID 32196115, 1768863]
2. HDC complex acts on [this gene product] [CellChatDB, CellPhoneDB; PMID 10444208, 35378699]
3. FOXP3 (Forkhead box protein P3) regulates transcription of [this gene product] [HTRIdb; PMID 20554955]
4. Small molecules without a cited paper, each acts on [this gene product]: 774 [CancerDrugsDB]

Intercellular roles and location: cell surface, extracellular, plasma membrane, plasma membrane transmembrane, receptor, transmembrane

Target: HRH2
Identifier: P25021
Protein name: Histamine H2 receptor